Organism: Mus musculus

Ligands in cell-cell communication lists:
1. Rpsa (Small ribosomal subunit protein uS2): listed by OmniPath ligrecextra

Receptor: A0A075B668